USP44-mediated deubiquitination of CDC20 controlling anaphase initiation (Human)
GO-CAM causal activity model. Organism: Homo sapiens.
Gene products: ANAPC11, CDC20, UBE2C, USP44

Activities in causal order:
1. deubiquitinase activity, enabled by USP44 [direct assay: PMID 17443180]
   input: CDC20 [PMID 17443180]
   occurs in: mitotic spindle [PMID 17443180]
   part of: negative regulation of mitotic metaphase/anaphase transition [PMID 17443180]
   directly negatively regulates (-) step 3 (CDC20 anaphase-promoting complex binding) [direct assay: PMID 17443180]

2. ubiquitin conjugating enzyme activity, enabled by UBE2C (part of anaphase-promoting complex) [direct assay: PMID 12629039]
   part of: positive regulation of mitotic metaphase/anaphase transition [PMID 12629039]
   is causally upstream of, positive effect (+) step 3 (CDC20 anaphase-promoting complex binding) [direct assay: PMID 12629039]

3. anaphase-promoting complex binding, enabled by CDC20 (part of anaphase-promoting complex) [direct assay: PMID 14743218]
   occurs in: mitotic spindle assembly checkpoint signaling [PMID 11535616]
   part of: positive regulation of mitotic metaphase/anaphase transition [PMID 9637688]
   is causally upstream of, positive effect (+) step 4 (ANAPC11 ubiquitin-protein transferase activity)

4. ubiquitin-protein transferase activity, enabled by ANAPC11 (part of anaphase-promoting complex) [direct assay: PMID 11739784]
   part of: positive regulation of mitotic metaphase/anaphase transition [PMID 11739784]